Organism: Nitrobacter winogradskyi (strain ATCC 25391 / DSM 10237 / CIP 104748 / NCIMB 11846 / Nb-255)

Member: Ubiquinone biosynthesis O-methyltransferase, gene ubiG (Nwi_0381), UniProt Q3SVP3, EC 2.1.1.222, 2.1.1.64
  a 3-demethylubiquinol + S-adenosyl-L-methionine = a ubiquinol + S-adenosyl-L-homocysteine + H(+) [RHEA:44380]
  a 3-(all-trans-polyprenyl)benzene-1,2-diol + S-adenosyl-L-methionine = a 2-methoxy-6-(all-trans-polyprenyl)phenol + S-adenosyl-L-homocysteine + H(+) [RHEA:31411]
  Function: O-methyltransferase that catalyzes the 2 O-methylation steps in the ubiquinone biosynthetic pathway.
  Evidence for the pathway: by sequence model

Pathway: ubiquinone biosynthesis (cofactor biosynthesis) in Nitrobacter winogradskyi (strain ATCC 25391 / DSM 10237 / CIP 104748 / NCIMB 11846 / Nb-255).
